Arsenic Trioxide (part 16 of 26)
Homo sapiens, Comparative Toxicogenomics Database, MeSH D000077237

- 3-methyladenine inhibits the reaction [Arsenic Trioxide results in increased apoptotic process], in Blood, Cell Line, Tumor (PMID 25110043)
- 3-methyladenine inhibits the reaction [TRIM44 protein inhibits the reaction [Arsenic Trioxide results in increased apoptotic process]], in Blood, Cell Line, Tumor (PMID 39152142)
- 3-methyladenine promotes the reaction [Arsenic Trioxide results in increased apoptotic process], in T-Lymphocytes, Cell Line, Tumor (PMID 16882451)
- 4-amino-1,8-naphthalimide promotes the reaction [Arsenic Trioxide results in increased apoptotic process], in Hep G2 Cells (PMID 25972196)
- 5-(4-ethylbenzylidene)-2-thioxothiazolidin-4-one promotes the reaction [Arsenic Trioxide results in increased apoptotic process], in Blood, Cell Line, Tumor (PMID 29944906)
- 5-(4-ethylbenzylidene)-2-thioxothiazolidin-4-one promotes the reaction [Arsenic Trioxide results in increased apoptotic process], in K562 Cells (PMID 29944906)
- 6-hydroxy-2,5,7,8-tetramethylchroman-2-carboxylic acid inhibits the reaction [Arsenic Trioxide promotes the reaction [Ethacrynic Acid results in increased apoptotic process]], in HL-60 Cells (PMID 23082001)
- 9-phenanthrol inhibits the reaction [Arsenic Trioxide results in increased apoptotic process], in Human Umbilical Vein Endothelial Cells (PMID 31054354)
- acetyl-aspartyl-glutamyl-valyl-aspartal inhibits the reaction [Arsenic Trioxide results in increased apoptotic process], in T-Lymphocytes, Cell Line, Transformed (PMID 11739184)
- Acetylcysteine inhibits the reaction [Arsenic Trioxide analog results in increased apoptotic process], in HL-60 Cells (PMID 19468689)
- Acetylcysteine inhibits the reaction [Arsenic Trioxide promotes the reaction [Cisplatin results in increased apoptotic process]], in Blood, Cell Line, Tumor (PMID 29944906)
- Acetylcysteine inhibits the reaction [Arsenic Trioxide promotes the reaction [Cisplatin results in increased apoptotic process]], in K562 Cells (PMID 29944906)
- Acetylcysteine inhibits the reaction [Arsenic Trioxide promotes the reaction [FAS results in increased apoptotic process]], in HeLa Cells (PMID 15382040)
- Acetylcysteine inhibits the reaction [Arsenic Trioxide promotes the reaction [Poly I-C results in increased apoptotic process]], in Hepatocytes, Cell Line, Tumor (PMID 21418039)
- Acetylcysteine inhibits the reaction [Arsenic Trioxide promotes the reaction [Resveratrol results in increased apoptotic process]], in Lung, Cell Line, Tumor (PMID 26772155)
- Acetylcysteine inhibits the reaction [Arsenic Trioxide promotes the reaction [Vitamin K 2 results in increased apoptotic process]], in HL-60 Cells (PMID 24273890)
- Acetylcysteine inhibits the reaction [Arsenic Trioxide results in increased apoptotic process], in Cell Line, Tumor (PMID 10721769)
- Acetylcysteine inhibits the reaction [Arsenic Trioxide results in increased apoptotic process], in HeLa Cells (PMID 12063550)
- Acetylcysteine inhibits the reaction [Arsenic Trioxide results in increased apoptotic process], in Bone Marrow, Myeloid Cells, Cell Line, Tumor (PMID 12513784)
- Acetylcysteine inhibits the reaction [Arsenic Trioxide results in increased apoptotic process], in T-Lymphocytes, Cell Line, Tumor (PMID 12750841)
- Acetylcysteine inhibits the reaction [Arsenic Trioxide results in increased apoptotic process], in HT29 Cells (PMID 19771260)
- Acetylcysteine inhibits the reaction [Arsenic Trioxide results in increased apoptotic process], in Lung, Cell Line, Tumor (PMID 26772155)
- Acetylcysteine inhibits the reaction [Arsenic Trioxide results in increased apoptotic process], in Lymphoid Tissue, Cell Line, Tumor (PMID 20408844)
- Acetylcysteine inhibits the reaction [Buthionine Sulfoximine promotes the reaction [Arsenic Trioxide results in increased apoptotic process]], in Lymphoid Tissue, Cell Line, Tumor (PMID 20408844)
- Acetylcysteine inhibits the reaction [Cisplatin promotes the reaction [Arsenic Trioxide results in increased apoptotic process]], in Blood, Cell Line, Tumor (PMID 29944906)
- Acetylcysteine inhibits the reaction [Cisplatin promotes the reaction [Arsenic Trioxide results in increased apoptotic process]], in K562 Cells (PMID 29944906)
- Acetylcysteine inhibits the reaction [Emodin promotes the reaction [Arsenic Trioxide results in increased apoptotic process]], in HeLa Cells (PMID 14729614)
- Acetylcysteine inhibits the reaction [Poly I-C promotes the reaction [Arsenic Trioxide results in increased apoptotic process]], in Hepatocytes, Cell Line, Tumor (PMID 21418039)
- Acetylcysteine inhibits the reaction [Resveratrol promotes the reaction [Arsenic Trioxide results in increased apoptotic process]], in Lung, Cell Line, Tumor (PMID 26772155)
- Acetylcysteine inhibits the reaction [Tetradecanoylphorbol Acetate promotes the reaction [Arsenic Trioxide results in increased apoptotic process]], in HL-60 Cells (PMID 14610070)
- Acetylcysteine inhibits the reaction [Vitamin K 2 promotes the reaction [Arsenic Trioxide results in increased apoptotic process]], in HL-60 Cells (PMID 24273890)
- acetyl-isoleucyl-glutamyl-threonyl-aspartyl-aldehyde inhibits the reaction [Arsenic Trioxide results in increased apoptotic process], in Bone Marrow, Myeloid Cells, Cell Line, Tumor (PMID 10721769)
- ALDH3A1 protein inhibits the reaction [[PML mutant form results in increased susceptibility to Arsenic Trioxide] which results in increased apoptotic process], in Liver, Cell Line, Tumor (PMID 26118777)
- Alitretinoin promotes the reaction [Arsenic Trioxide results in increased apoptotic process], in HL-60 Cells (PMID 11775865)
- alpha-cyano-(3,4-dihydroxy)-N-benzylcinnamide inhibits the reaction [CSF2 protein inhibits the reaction [Arsenic Trioxide results in increased apoptotic process]], in Blood Cells, Cell Line, Tumor (PMID 11480559)
- [Amitrole co-treated with Arsenic Trioxide] results in increased apoptotic process, in U937 Cells (PMID 10477740)
- [Amitrole co-treated with Arsenic Trioxide] results in increased apoptotic process, in HL-60 Cells (PMID 10477740)
- Amitrole promotes the reaction [Arsenic Trioxide results in increased apoptotic process], in Bone Marrow, Cell Line, Tumor (PMID 10477740)
- [ANXA1 mutant form results in increased susceptibility to Arsenic Trioxide] which results in increased apoptotic process, in Esophagus, Cell Line, Tumor (PMID 25983101)
- [ANXA1 mutant form results in increased susceptibility to Arsenic Trioxide] which results in increased apoptotic process, in Pancreas, Cell Line, Tumor (PMID 25983101)
- Aprepitant promotes the reaction [Arsenic Trioxide results in increased apoptotic process], in B-Lymphocytes, Cell Line, Tumor (PMID 30145367)
- AQP9 protein affects the reaction [Arsenic Trioxide results in increased apoptotic process], in THP-1 Cells (PMID 35590355)
- AQP9 protein affects the reaction [CSF3 protein promotes the reaction [Arsenic Trioxide results in increased apoptotic process]], in THP-1 Cells (PMID 35590355)
- Arsenic Trioxide analog results in increased apoptotic process, in HL-60 Cells (PMID 19468689)
- [Arsenic Trioxide co-treated with Bortezomib] results in increased apoptotic process, in Myeloid Progenitor Cells, Cell Line, Tumor (PMID 17495969)
- [Arsenic Trioxide co-treated with Buthionine Sulfoximine] results in increased apoptotic process, in Leukocytes, Cell Line, Tumor (PMID 17145888)
- [Arsenic Trioxide co-treated with Buthionine Sulfoximine] results in increased apoptotic process, in Lymphoid Tissue, Cell Line, Tumor (PMID 17145888)
- [Arsenic Trioxide co-treated with Buthionine Sulfoximine] results in increased apoptotic process, in U937 Cells (PMID 17145888)
- [Arsenic Trioxide co-treated with Buthionine Sulfoximine] results in increased apoptotic process, in Jurkat Cells (PMID 17145888)
- [Arsenic Trioxide co-treated with Cisplatin] affects apoptotic process, in Lung, Cell Line, Tumor (PMID 21118639)
- [Arsenic Trioxide co-treated with Cisplatin] results in increased apoptotic process, in Liver, Cell Line, Tumor (PMID 33634982)
- [Arsenic Trioxide co-treated with Ethacrynic Acid] results in increased apoptotic process, in B-Lymphocytes, Cell Line, Tumor (PMID 23082001)
- [Arsenic Trioxide co-treated with Fluorouracil] results in increased apoptotic process, in Liver, Cell Line, Tumor (PMID 33634982)
- [Arsenic Trioxide co-treated with Gemcitabine] results in increased apoptotic process, in Pancreas, Cell Line, Tumor (PMID 36400307)
- [Arsenic Trioxide co-treated with Homoharringtonine] results in increased apoptotic process, in Bone Marrow, Erythroid Precursor Cells, Cell Line, Tumor (PMID 31307525)
- [Arsenic Trioxide co-treated with phytosphingosine] results in increased apoptotic process, in K562 Cells (PMID 17237268)
- [Arsenic Trioxide co-treated with phytosphingosine] results in increased apoptotic process, in U937 Cells (PMID 17237268)
- [Arsenic Trioxide co-treated with tanshinone] results in increased apoptotic process, in Granulocyte Precursor Cells, Cell Line, Tumor (PMID 19950589)
- [Arsenic Trioxide co-treated with Thalidomide] results in increased apoptotic process, in U937 Cells (PMID 29699374)
- [Arsenic Trioxide co-treated with Thalidomide] results in increased apoptotic process, in Macrophages, Cell Line, Tumor (PMID 29699374)
- [Arsenic Trioxide co-treated with TNFSF10 protein] results in increased apoptotic process, in Neuroglia, Cell Line, Tumor (PMID 18172319)
- Arsenic Trioxide inhibits the reaction [Indomethacin results in increased apoptotic process], in Lung, Cell Line, Tumor (PMID 24312908)
- Arsenic Trioxide promotes the reaction [1-(2-cyano-3,12-dioxooleana-1,9-dien-28-oyl) imidazole results in increased apoptotic process], in Cells, Cultured (PMID 15746941)
- Arsenic Trioxide promotes the reaction [Aprepitant results in increased apoptotic process], in B-Lymphocytes, Cell Line, Tumor (PMID 30145367)
- Arsenic Trioxide promotes the reaction [Ascorbic Acid results in increased apoptotic process], in Bone and Bones, Cell Line, Tumor (PMID 38160894)
- Arsenic Trioxide promotes the reaction [azaspirane results in increased apoptotic process], in Blood, Cell Line, Tumor (PMID 15705788)
- Arsenic Trioxide promotes the reaction [azaspirane results in increased apoptotic process], in Cells (PMID 15705788)
- Arsenic Trioxide promotes the reaction [Bortezomib results in increased apoptotic process], in B-Lymphocytes, Cell Line, Tumor (PMID 18718063)
- Arsenic Trioxide promotes the reaction [Bortezomib results in increased apoptotic process], in Bone Marrow, Myeloid Progenitor Cells, Cell Line, Tumor (PMID 21740082)
- Arsenic Trioxide promotes the reaction [Bortezomib results in increased apoptotic process], in HL-60 Cells (PMID 17666343, 20471514)
- Arsenic Trioxide promotes the reaction [Cisplatin results in increased apoptotic process], in K562 Cells (PMID 29944906)
- Arsenic Trioxide promotes the reaction [Cisplatin results in increased apoptotic process], in Blood, Cell Line, Tumor (PMID 29944906)
- Arsenic Trioxide promotes the reaction [Curcumin results in increased apoptotic process], in B-Lymphocytes, Cell Line, Tumor (PMID 34675983)
- Arsenic Trioxide promotes the reaction [Erlotinib Hydrochloride results in increased apoptotic process], in Pancreas, Cell Line, Tumor (PMID 30983542)
- Arsenic Trioxide promotes the reaction [Ethacrynic Acid results in increased apoptotic process], in HL-60 Cells (PMID 23082001)
- Arsenic Trioxide promotes the reaction [Ethacrynic Acid results in increased apoptotic process], in K562 Cells (PMID 23082001)
- Arsenic Trioxide promotes the reaction [FAS results in increased apoptotic process], in HeLa Cells (PMID 15382040)
- Arsenic Trioxide promotes the reaction [[Homoharringtonine co-treated with FLT3LG protein co-treated with KITLG protein co-treated with IL3 protein co-treated with IL6 protein] results in increased apoptotic process], in Bone Marrow Cells, Tumor Cells, Cultured (PMID 31307525)
- Arsenic Trioxide promotes the reaction [Homoharringtonine results in increased apoptotic process], in Myoblasts, Cell Line, Tumor (PMID 31307525)
- Arsenic Trioxide promotes the reaction [Homoharringtonine results in increased apoptotic process], in Macrophages, Cell Line, Tumor (PMID 31307525)
- Arsenic Trioxide promotes the reaction [nutlin 3 results in increased apoptotic process], in Hep G2 Cells (PMID 24884809)
- Arsenic Trioxide promotes the reaction [nutlin 3 results in increased apoptotic process], in Hepatocytes, Cell Line, Tumor (PMID 24884809)
- Arsenic Trioxide promotes the reaction [NVP-BKM120 results in increased apoptotic process], in MCF-7 Cells (PMID 31539632)
- Arsenic Trioxide promotes the reaction [Poly I-C results in increased apoptotic process], in Hepatocytes, Cell Line, Tumor (PMID 21418039)
- Arsenic Trioxide promotes the reaction [Resveratrol results in increased apoptotic process], in Lung, Cell Line, Tumor (PMID 26772155)
- Arsenic Trioxide promotes the reaction [ruxolitinib results in increased apoptotic process], in U937 Cells (PMID 30012499)
- Arsenic Trioxide promotes the reaction [ruxolitinib results in increased apoptotic process], in Bone Marrow, Cell Line, Tumor (PMID 30012499)
- Arsenic Trioxide promotes the reaction [sepantronium results in increased apoptotic process], in K562 Cells (PMID 32305283)
- Arsenic Trioxide promotes the reaction [Silybin results in increased apoptotic process], in Cell Line, Tumor (PMID 21969006)
- Arsenic Trioxide promotes the reaction [Sulindac results in increased apoptotic process], in Lung, Cell Line, Tumor (PMID 18281123, 18636201)
- Arsenic Trioxide promotes the reaction [TNFSF10 protein results in increased apoptotic process], in Cell Line, Tumor (PMID 23387208)
- Arsenic Trioxide promotes the reaction [Valproic Acid results in increased apoptotic process], in Blood, Cell Line, Tumor (PMID 25130820)
- Arsenic Trioxide promotes the reaction [Vitamin K 2 results in increased apoptotic process], in HL-60 Cells (PMID 24273890)
- Arsenic Trioxide results in decreased apoptotic process, in Jurkat Cells (PMID 15735709)
- Arsenic Trioxide results in decreased apoptotic process, in Pancreas, Cell Line, Tumor (PMID 30983542)
- [Arsenic Trioxide results in increased activity of JUN protein] which results in increased apoptotic process, in Cell Line, Tumor (PMID 16646077)
- Arsenic Trioxide results in increased apoptotic process, in Jurkat Cells (PMID 11776809, 12962562, 17487402)
- Arsenic Trioxide results in increased apoptotic process, in HL-60 Cells (PMID 10382944, 11775865, 11776809)
- Arsenic Trioxide results in increased apoptotic process, in U937 Cells (PMID 11304686, 11776809, 14610070)
- Arsenic Trioxide results in increased apoptotic process, in Bone Marrow, Plasma Cells (PMID 10070961)
- Arsenic Trioxide results in increased apoptotic process, in Blood, Plasma Cells (PMID 10070961)
- Arsenic Trioxide results in increased apoptotic process, in Esophagus, Cell Line, Tumor (PMID 10373634)
- Arsenic Trioxide results in increased apoptotic process, in Cervix Uteri, Epithelial Cells, Cell Line, Transformed (PMID 10389765)
- Arsenic Trioxide results in increased apoptotic process, in Cell Line, Tumor (PMID 10428472, 10721769, 21969006)
- Arsenic Trioxide results in increased apoptotic process, in Bone Marrow, Cell Line, Tumor (PMID 10382944, 10477740, 12684647)
- Arsenic Trioxide results in increased apoptotic process, in Bone Marrow, Myeloid Cells, Cell Line, Tumor (PMID 10340400, 10373566, 10721769)
- Arsenic Trioxide results in increased apoptotic process, in Umbilical Veins, Endothelial Cells (PMID 10942401)
- Arsenic Trioxide results in increased apoptotic process, in Hepatocytes, Cell Line, Tumor (PMID 11135700, 21418039, 24884809)
- Arsenic Trioxide results in increased apoptotic process, in Stomach, Cell Line, Tumor (PMID 11146441, 15904916, 19457607)
- Arsenic Trioxide results in increased apoptotic process, in Bone Marrow (PMID 12296996, 12702573, 16467208)
- Arsenic Trioxide results in increased apoptotic process, in T-Lymphocytes, Cell Line, Transformed (PMID 11739184, 9864171)
- Arsenic Trioxide results in increased apoptotic process, in Cells (PMID 15625759)
- Arsenic Trioxide results in increased apoptotic process, in Bone Marrow Cells (PMID 12063550)
- Arsenic Trioxide results in increased apoptotic process, in HeLa Cells (PMID 12063550, 12181429, 12903512)
- Arsenic Trioxide results in increased apoptotic process, in Breast, Cell Line, Tumor (PMID 12083632, 12181429, 15493360)
- Arsenic Trioxide results in increased apoptotic process, in Ovary, Cell Line, Tumor (PMID 12181429)
- Arsenic Trioxide results in increased apoptotic process, in Lung, Cell Line, Tumor (PMID 12181429, 15844663, 16237756)
- Arsenic Trioxide results in increased apoptotic process, in K562 Cells (PMID 11304686, 11721366, 12296996)
- Arsenic Trioxide results in increased apoptotic process, in T-Lymphocytes, Cell Line, Tumor (PMID 12647012, 12750841, 14632209)
- Arsenic Trioxide results in increased apoptotic process, in Blood, Cell Line, Tumor (PMID 11779429, 12851490, 12962562)
- Arsenic Trioxide results in increased apoptotic process, in Pancreas, Cell Line, Tumor (PMID 12883267, 15493360)
- Arsenic Trioxide results in increased apoptotic process, in Tumor Cells, Cultured (PMID 12903512)
- Arsenic Trioxide results in increased apoptotic process, in Leukocytes, Mononuclear (PMID 14632209)
- Arsenic Trioxide results in increased apoptotic process, in Granulocytes (PMID 15093545)
- Arsenic Trioxide results in increased apoptotic process, in B-Lymphocytes, Cell Line, Tumor (PMID 10841286, 17203211, 18718063)
- Arsenic Trioxide results in increased apoptotic process, in Gallbladder, Tumor Cells, Cultured (PMID 16904648)
- Arsenic Trioxide results in increased apoptotic process, in Cervix Uteri, Cell Line, Tumor (PMID 17512576)
- Arsenic Trioxide results in increased apoptotic process, in Cervix Uteri (PMID 17512576)
- Arsenic Trioxide results in increased apoptotic process, in Larynx, Cell Line, Tumor (PMID 17869043)
- Arsenic Trioxide results in increased apoptotic process, in B-Lymphocytes, Tumor Cells, Cultured (PMID 18297255)
- Arsenic Trioxide results in increased apoptotic process, in T-Lymphocytes (PMID 18357729)
- Arsenic Trioxide results in increased apoptotic process, in Bone Marrow, Tumor Cells, Cultured (PMID 18482988)
- Arsenic Trioxide results in increased apoptotic process, in Retina, Cell Line, Tumor (PMID 18599993)
- Arsenic Trioxide results in increased apoptotic process, in HT29 Cells (PMID 15493360, 19771260)
- Arsenic Trioxide results in increased apoptotic process, in Epithelium, Cell Line, Tumor (PMID 20799280)
- Arsenic Trioxide results in increased apoptotic process, in Uvea, Cell Line, Tumor (PMID 21061466)
- Arsenic Trioxide results in increased apoptotic process, in Myeloid Cells, Cell Line, Tumor (PMID 11783079, 17237268, 20039766)
- Arsenic Trioxide results in increased apoptotic process, in Lymphocytes (PMID 19208092)
- Arsenic Trioxide results in increased apoptotic process, in Myeloid Cells (PMID 17217047)
- Arsenic Trioxide results in increased apoptotic process (PMID 10190895, 15534931)
- Arsenic Trioxide results in increased apoptotic process, in HCT116 Cells (PMID 18575716)
- Arsenic Trioxide results in increased apoptotic process, in Granulocyte Precursor Cells, Cell Line, Tumor (PMID 15031205, 18354491)
- Arsenic Trioxide results in increased apoptotic process, in Mammary Glands, Human, Cell Line, Tumor (PMID 16237756)
- Arsenic Trioxide results in increased apoptotic process, in Hep G2 Cells (PMID 16237756, 24884809, 25972196)
- Arsenic Trioxide results in increased apoptotic process, in Leukocytes, Cell Line, Tumor (PMID 16572199, 17145888)
- Arsenic Trioxide results in increased apoptotic process, in Myeloid Cells, Tumor Cells, Cultured (PMID 15621810)
- Arsenic Trioxide results in increased apoptotic process, in Lens, Crystalline, Epithelium, Cell Line (PMID 17963750)
- Arsenic Trioxide results in increased apoptotic process, in Neurons, Cell Line, Tumor (PMID 16569477, 34953944, 35467087)
- Arsenic Trioxide results in increased apoptotic process, in Erythrocytes, Cell Line, Tumor (PMID 16360329)
- Arsenic Trioxide results in increased apoptotic process, in Fetal Blood, Erythroid Precursor Cells, Cells, Cultured (PMID 16360329)
- Arsenic Trioxide results in increased apoptotic process, in Brain, Bone Marrow, Neurons, Cell Line, Tumor (PMID 16166054)
- Arsenic Trioxide results in increased apoptotic process, in Bone Marrow, Leukocytes, Mononuclear, Cells, Cultured (PMID 15815728)
- Arsenic Trioxide results in increased apoptotic process, in Maxilla, Blood, Cell Line, Tumor (PMID 15142122)
- Arsenic Trioxide results in increased apoptotic process, in MCF-7 Cells (PMID 12083632, 30127993, 31539632)
- Arsenic Trioxide results in increased apoptotic process, in Blood Cells (PMID 11279639, 11488934)
- Arsenic Trioxide results in increased apoptotic process, in Blood Cells, Cell Line, Tumor (PMID 11480559)
- Arsenic Trioxide results in increased apoptotic process, in Plasma Cells, Cell Line, Tumor (PMID 10850458)
- Arsenic Trioxide results in increased apoptotic process, in Megakaryocyte Progenitor Cells, Cell Line, Tumor (PMID 10340400)
- Arsenic Trioxide results in increased apoptotic process, in Neuroglia, Cell Line, Tumor (PMID 25256833)
- Arsenic Trioxide results in increased apoptotic process, in Bone and Bones, Cell Line, Tumor (PMID 25449439, 38160894)
- Arsenic Trioxide results in increased apoptotic process, in Fibroblasts, Cell Line, Tumor (PMID 25449439)
- Arsenic Trioxide results in increased apoptotic process, in Brain, Cell Line, Tumor (PMID 27039805, 29164574, 29274334)
- Arsenic Trioxide results in increased apoptotic process, in Prostate, Cell Line, Tumor (PMID 23926672, 26966376)
- Arsenic Trioxide results in increased apoptotic process, in Lymphoid Tissue, Cell Line, Tumor (PMID 15231573, 17145888, 20408844)
- Arsenic Trioxide results in increased apoptotic process, in Leukocytes, Mononuclear, Cells, Cultured (PMID 20408844)
- Arsenic Trioxide results in increased apoptotic process, in Brain, Mesenchymal Stem Cells, Cell Line, Tumor (PMID 29042487)
- Arsenic Trioxide results in increased apoptotic process, in THP-1 Cells (PMID 30472098, 35590355)
- Arsenic Trioxide results in increased apoptotic process, in A549 Cells (PMID 29274627)
- Arsenic Trioxide results in increased apoptotic process, in Macrophages, Cell Line, Tumor (PMID 29699374, 31307525)
- Arsenic Trioxide results in increased apoptotic process, in Cell Line (PMID 29751151)
- Arsenic Trioxide results in increased apoptotic process, in Liver, Cell Line, Tumor (PMID 29549912, 29738779)
- Arsenic Trioxide results in increased apoptotic process, in Human Umbilical Vein Endothelial Cells (PMID 31054354)
- Arsenic Trioxide results in increased apoptotic process, in Tongue, Cell Line, Tumor (PMID 31079498)
- Arsenic Trioxide results in increased apoptotic process, in Bone Marrow, Erythroid Precursor Cells, Cell Line, Tumor (PMID 31307525)
- Arsenic Trioxide results in increased apoptotic process, in Medulla Oblongata, Cell Line, Tumor (PMID 32321992)
- Arsenic Trioxide results in increased apoptotic process, in Bone Marrow, Macrophages, Cell Line, Tumor (PMID 34413873, 36352148)
- Arsenic Trioxide results in increased apoptotic process, in PC-3 Cells (PMID 35487055)
- [Arsenic Trioxide results in increased apoptotic process] which results in decreased abundance of Glutathione, in U937 Cells (PMID 11304686)
- [Arsenic Trioxide results in increased apoptotic process] which results in increased abundance of Superoxides, in U937 Cells (PMID 11304686)
- [Arsenic Trioxide results in increased susceptibility to Ascorbic Acid] which results in increased apoptotic process, in Bone and Bones, Cell Line, Tumor (PMID 38160894)
- [Arsenic Trioxide results in increased susceptibility to Dasatinib] which results in increased apoptotic process, in Blood, Cell Line, Tumor (PMID 29266867)
- Ascorbic Acid promotes the reaction [Arsenic Trioxide results in increased apoptotic process], in T-Lymphocytes, Cell Line, Tumor (PMID 12750841)
- Ascorbic Acid promotes the reaction [Arsenic Trioxide results in increased apoptotic process], in Leukocytes, Mononuclear (PMID 14632209)
- Ascorbic Acid promotes the reaction [Arsenic Trioxide results in increased apoptotic process], in Bone and Bones, Cell Line, Tumor (PMID 38160894)
- [Ascorbic Acid results in increased susceptibility to Arsenic Trioxide] which results in increased apoptotic process, in Bone and Bones, Cell Line, Tumor (PMID 38160894)
- ATF4 protein affects the reaction [[Arsenic Trioxide results in increased susceptibility to Dasatinib] which results in increased apoptotic process], in Blood, Cell Line, Tumor (PMID 29266867)
- [ATF4 protein affects the reaction [[Arsenic Trioxide results in increased susceptibility to Dasatinib] which results in increased apoptotic process]] which affects the cleavage of CASP3 protein, in Blood, Cell Line, Tumor (PMID 29266867)
- [ATF4 protein affects the reaction [[Arsenic Trioxide results in increased susceptibility to Dasatinib] which results in increased apoptotic process]] which affects the cleavage of CASP9 protein, in Blood, Cell Line, Tumor (PMID 29266867)
- [ATF4 protein affects the reaction [[Arsenic Trioxide results in increased susceptibility to Dasatinib] which results in increased apoptotic process]] which affects the cleavage of PARP1 protein, in Blood, Cell Line, Tumor (PMID 29266867)
- Azacitidine promotes the reaction [Arsenic Trioxide results in increased apoptotic process], in Blood, Cell Line, Tumor (PMID 25953102)
- Azacitidine promotes the reaction [Arsenic Trioxide results in increased apoptotic process], in HL-60 Cells (PMID 25953102)
- Azacitidine promotes the reaction [Arsenic Trioxide results in increased apoptotic process], in K562 Cells (PMID 25953102)
- BBC3 protein affects the reaction [[Arsenic Trioxide results in increased susceptibility to Dasatinib] which results in increased apoptotic process], in Blood, Cell Line, Tumor (PMID 29266867)
- [BBC3 protein affects the reaction [[Arsenic Trioxide results in increased susceptibility to Dasatinib] which results in increased apoptotic process]] which affects the cleavage of CASP3 protein, in Blood, Cell Line, Tumor (PMID 29266867)
- [BBC3 protein affects the reaction [[Arsenic Trioxide results in increased susceptibility to Dasatinib] which results in increased apoptotic process]] which affects the cleavage of CASP9 protein, in Blood, Cell Line, Tumor (PMID 29266867)
- [BBC3 protein affects the reaction [[Arsenic Trioxide results in increased susceptibility to Dasatinib] which results in increased apoptotic process]] which affects the cleavage of PARP1 protein, in Blood, Cell Line, Tumor (PMID 29266867)
- BCL2 inhibits the reaction [Arsenic Trioxide results in increased apoptotic process], in HeLa Cells (PMID 12063550)
- BCL2L1 inhibits the reaction [Arsenic Trioxide promotes the reaction [Sulindac results in increased apoptotic process]], in Lung, Cell Line, Tumor (PMID 18281123)
- BCL2L1 inhibits the reaction [Sulindac promotes the reaction [Arsenic Trioxide results in increased apoptotic process]], in Lung, Cell Line, Tumor (PMID 18281123)
- BCL2 protein affects the reaction [Arsenic Trioxide results in increased apoptotic process], in HeLa Cells (PMID 18726487)
- BCL2 protein inhibits the reaction [Arsenic Trioxide results in increased apoptotic process], in Blood, Cell Line, Tumor (PMID 15735709)
- benzoylcarbonyl-aspartyl-glutamyl-valyl-aspartyl-fluoromethyl ketone inhibits the reaction [[Arsenic Trioxide co-treated with phytosphingosine] results in increased apoptotic process], in U937 Cells (PMID 17237268)
- benzyloxycarbonyl-isoleucyl-glutamyl-threonyl-aspartic acid fluoromethyl ketone affects the reaction [Arsenic Trioxide promotes the reaction [Ethacrynic Acid results in increased apoptotic process]], in HL-60 Cells (PMID 23082001)
- benzyloxycarbonyl-leucyl-glutamyl-histidyl-aspartic acid fluoromethyl ketone inhibits the reaction [[Arsenic Trioxide co-treated with phytosphingosine] results in increased apoptotic process], in U937 Cells (PMID 17237268)
- benzyloxycarbonyl-leucyl-glutamyl-histidyl-aspartic acid fluoromethyl ketone inhibits the reaction [Arsenic Trioxide promotes the reaction [Ethacrynic Acid results in increased apoptotic process]], in HL-60 Cells (PMID 23082001)
- benzyloxycarbonylleucyl-leucyl-leucine aldehyde promotes the reaction [Arsenic Trioxide results in increased apoptotic process], in Fibroblasts, Cell Line, Tumor (PMID 25449439)
- benzyloxycarbonyl-valyl-alanyl-aspartic acid analog inhibits the reaction [Arsenic Trioxide promotes the reaction [Ethacrynic Acid results in increased apoptotic process]], in HL-60 Cells (PMID 23082001)
- beta-hydroxyisovalerylshikonin promotes the reaction [Arsenic Trioxide results in increased apoptotic process], in U937 Cells (PMID 11304686)
- BIBR 1532 promotes the reaction [Arsenic Trioxide results in increased apoptotic process], in MCF-7 Cells (PMID 32645343)
- BIBR 1532 promotes the reaction [Arsenic Trioxide results in increased apoptotic process], in Breast, Cell Line, Tumor (PMID 32645343)
- bisindolylmaleimide I inhibits the reaction [bryostatin 1 promotes the reaction [Arsenic Trioxide results in increased apoptotic process]], in U937 Cells (PMID 14610070)
- bisindolylmaleimide I inhibits the reaction [Tetradecanoylphorbol Acetate promotes the reaction [Arsenic Trioxide results in increased apoptotic process]], in U937 Cells (PMID 14610070)
